One subsystem of iAF1260, a genome-scale metabolic model of Escherichia coli str. K-12 substr. MG1655: 20 reactions and 22 genes.

1. Alanyl-tRNA synthetase, EC 6.1.1.7
   L-Alanine + ATP + TRNA(Ala) => L-Alanyl-tRNA(Ala) + AMP + Diphosphate  (cytosol)
   Genes: alaS

2. Aspartyl-tRNA synthetase, EC 6.1.1.12, 6.1.1.23
   L-Aspartate + ATP + TRNA(Asp) => AMP + L-Aspartyl-tRNA(Asp) + Diphosphate  (cytosol)
   Genes: aspS

3. Arginyl-tRNA synthetase, EC 6.1.1.19
   L-Arginine + ATP + TRNA(Arg) => AMP + L-Arginyl-tRNA(Arg) + Diphosphate  (cytosol)
   Genes: argS

4. Asparaginyl-tRNA synthetase, EC 6.1.1.22
   L-Asparagine + ATP + TRNA Asn => AMP + L-Asparaginyl-tRNA(Asn) + Diphosphate  (cytosol)
   Genes: asnS

5. Cysteinyl-tRNA synthetase, EC 6.1.1.16, 6.1.1.15
   ATP + L-Cysteine + TRNA(Cys) => AMP + L-Cysteinyl-tRNA(Cys) + Diphosphate  (cytosol)
   Genes: cysS

6. Glutaminyl-tRNA synthetase, EC 6.1.1.18
   ATP + L-Glutamine + TRNA(Gln) => AMP + L-Glutaminyl-tRNA(Gln) + Diphosphate  (cytosol)
   Genes: glnS

7. Glycyl-tRNA synthetase, EC 6.1.1.14
   ATP + Glycine + TRNA(Gly) => AMP + Glycyl-tRNA(Gly) + Diphosphate  (cytosol)
   Genes: glyS and glyQ

8. Histidyl-tRNA synthetase, EC 6.1.1.21
   ATP + L-Histidine + TRNA(His) => AMP + L-Histidyl-tRNA(His) + Diphosphate  (cytosol)
   Genes: hisS

9. Isoleucyl-tRNA synthetase, EC 6.1.1.5
   ATP + L-Isoleucine + TRNA(Ile) => AMP + L-Isoleucyl-tRNA(Ile) + Diphosphate  (cytosol)
   Genes: ileS

10. Leucyl-tRNA synthetase, EC 6.1.1.4
   ATP + L-Leucine + TRNA(Leu) => AMP + L-Leucyl-tRNA(Leu) + Diphosphate  (cytosol)
   Genes: leuS

11. Lysyl-tRNA synthetase, EC 6.1.1.6
   ATP + L-Lysine + TRNA(Lys) => AMP + L-Lysine-tRNA (Lys) + Diphosphate  (cytosol)
   Genes: lysS or lysU

12. Methionyl-tRNA synthetase, EC 6.1.1.10
   ATP + L-Methionine + TRNA(Met) => AMP + L-Methionyl-tRNA (Met) + Diphosphate  (cytosol)
   Genes: metG

13. Methionyl-tRNA formyltransferase, EC 2.1.2.9
   10-Formyltetrahydrofolate + L-Methionyl-tRNA (Met) => N-Formylmethionyl-tRNA + H+ + 5,6,7,8-Tetrahydrofolate  (cytosol)
   Genes: fmt

14. Phenylalanyl-tRNA synthetase, EC 6.1.1.20
   ATP + L-Phenylalanine + TRNA(Phe) => AMP + L-Phenylalanyl-tRNA(Phe) + Diphosphate  (cytosol)
   Genes: pheT and pheS

15. Prolyl-tRNA synthetase, EC 6.1.1.15
   ATP + L-Proline + TRNA(Pro) => AMP + Diphosphate + L-Prolyl-tRNA(Pro)  (cytosol)
   Genes: proS

16. Seryl-tRNA synthetase, EC 6.1.1.11
   ATP + L-Serine + TRNA(Ser) => AMP + Diphosphate + L-Seryl-tRNA(Ser)  (cytosol)
   Genes: serS

17. Seryl-tRNA synthetase (selenocystein), EC 6.1.1.11
   ATP + L-Serine + TRNA(SeCys) => AMP + Diphosphate + L-Seryl-tRNA(Sec)  (cytosol)
   Genes: serS

18. Selenocysteine synthase, EC 2.9.1.1
   Selenophosphate + L-Seryl-tRNA(Sec) => H+ + Phosphate + L-Selenocysteinyl-tRNA(Sec)  (cytosol)
   Genes: selA

19. Threonyl-tRNA synthetase, EC 6.1.1.3
   ATP + L-Threonine + TRNA(Thr) => AMP + Diphosphate + L-Threonyl-tRNA(Thr)  (cytosol)
   Genes: thrS

20. Tryptophanyl-tRNA synthetase, EC 6.1.1.2
   ATP + TRNA(Trp) + L-Tryptophan => AMP + Diphosphate + L-Tryptophanyl-tRNA(Trp)  (cytosol)
   Genes: trpS

Subsystem: tRNA Charging